MNXR147248: 2-oxoaldehyde:NADP+ oxidoreductase

Reaction: 2-oxoaldehyde (MNXM2605) + NADP(+) (MNXM5) + H2O (WATER) = 2-Oxo acid (MNXM730326) + NADPH (MNXM738702)
Not balanced or not checked.
Compounds:
- 2-oxoaldehyde (MNXM2605; chebi:27659), C2HO2*, charge 0, SMILES [*]C(=O)C=O
- NADP(+) (MNXM5; chebi:58349), C21H25N7O17P3, charge -3, SMILES NC(=O)C1=CC=C[N+]([C@@H]2O[C@H](COP(=O)([O-])OP(=O)([O-])OC[C@H]3O[C@@H](N4C=NC5=C4N=CN=C5N)[C@H](OP(=O)([O-])[O-])[C@@H]3O)[C@@H](O)[C@H]2O)=C1
- H2O (WATER; mnx:WATER), H2O, charge 0, SMILES [H]O[H]
- 2-Oxo acid (MNXM730326; seedM:cpd11625), C2O3*, charge -1, SMILES [*]C(=O)C(=O)[O-]
- NADPH (MNXM738702; chebi:57783), C21H26N7O17P3, charge -4, SMILES NC(=O)C1=CN([C@@H]2O[C@H](COP(=O)([O-])OP(=O)([O-])OC[C@H]3O[C@@H](N4C=NC5=C4N=CN=C5N)[C@H](OP(=O)([O-])[O-])[C@@H]3O)[C@@H](O)[C@H]2O)C=CC1
EC numbers: 1.2.1.49 (2-oxoaldehyde dehydrogenase (NADP(+)))

The same reaction in each source database:
- ModelSEED rxn05976 (2-oxoaldehyde:NADP+ oxidoreductase; R01338): H2O + NADP + 2-Oxoaldehyde = NADPH + 2 H+ + 2-Oxo acid
